Participants:
- L-lyxopyranose (inside): CHEBI:62321; formula C5H10O5, charge 0; SMILES OC1OC[C@H](O)[C@@H](O)[C@H]1O
- H(+) [hydron] (inside): CHEBI:15378; formula H, charge 1; SMILES [H+]
- L-lyxopyranose (outside): CHEBI:62321; formula C5H10O5, charge 0; SMILES OC1OC[C@H](O)[C@@H](O)[C@H]1O
- H(+) [hydron] (outside): CHEBI:15378; formula H, charge 1; SMILES [H+]
Reaction SMILES (left to right): OC1OC[C@H](O)[C@@H](O)[C@H]1O.[H+]>>OC1OC[C@H](O)[C@@H](O)[C@H]1O.[H+]
Status: approved, transport across a membrane, chemically balanced.

Enzymes curated in Swiss-Prot (1 proteins, 1 organisms):
- Escherichia coli (strain K12): rhaT, L-rhamnose-proton symporter (P27125; physiological direction right-to-left; experimental; PMID:8384447, PMID:1650346)

Literature: PMID:1650346

These participants make up RHEA:29991: L-lyxopyranose(in) + H(+)(in) = L-lyxopyranose(out) + H(+)(out)
Cross-references: EcoCyc TRANS-RXN0-236; MetaCyc TRANS-RXN0-236
